cysteinyl leukotriene receptor 2
KEGG ortholog K04323
Symbol: CYSLTR2

Pathways
- Calcium signaling pathway (map04020)
- Neuroactive ligand-receptor interaction (map04080)

Functional classification
- KEGG Orthology (KO) > Brite Hierarchies > Protein families: signaling and cellular processes > G protein-coupled receptors
- G protein-coupled receptors > Rhodopsin family > Lipid > Cysteinyl leukotriene

Genes in model organisms
- Homo sapiens (human): CYSLTR2
- Mus musculus (house mouse): Cysltr2
- Rattus norvegicus (rat): Cysltr2
- Danio rerio (zebrafish): cysltr2a, cysltr2b

Cross-references
- GO: 0001631

References
- Takasaki J et al. The molecular characterization and tissue distribution of the human cysteinyl leukotriene CysLT(2) receptor. Biochem Biophys Res Commun 274:316-22 (2000) doi:10.1006/bbrc.2000.3140
